An enzyme

This enzyme is Transferred to 3.4.21.34 and 3.4.21.35.
EC 3.4.4.21
Class: Hydrolases > Acting on peptide bonds (peptidases) > Peptidyl peptide hydrolases (deleted sub-subclass)

Comment:
Transferred entry: kallikrein. Now EC 3.4.21.34 (plasma kallikrein) and EC 3.4.21.35 (tissue kallikrein)

History:
EC 3.4.4.21 created 1965, deleted 1972
